L-erythrulose + D-erythrose 4-phosphate = beta-D-fructose 6-phosphate + glycolaldehyde
Rhea reaction RHEA:78327

Participants:
- L-erythrulose: CHEBI:27913; formula C4H8O4, charge 0; SMILES O=C(CO)[C@@H](O)CO
- D-erythrose 4-phosphate [D-erythrose 4-phosphate(2−)]: CHEBI:16897; formula C4H7O7P, charge -2; SMILES O=C[C@H](O)[C@H](O)COP(=O)([O-])[O-]
- beta-D-fructose 6-phosphate [β-D-fructofuranose 6-phosphate(2−)]: CHEBI:57634; formula C6H11O9P, charge -2; SMILES O=P([O-])([O-])OC[C@H]1O[C@](O)(CO)[C@@H](O)[C@@H]1O
- glycolaldehyde: CHEBI:17071; formula C2H4O2, charge 0; SMILES O=CCO
Reaction SMILES (left to right): O=C(CO)[C@@H](O)CO.[H]C(=O)[C@H](O)[C@H](O)COP(=O)([O-])[O-]>>O=P([O-])([O-])OC[C@H]1O[C@](O)(CO)[C@@H](O)[C@@H]1O.[H]C(=O)CO
Status: approved, chemically balanced.

Literature: PMID:13719876
